Organism: Homo sapiens
Source: DisGeNet, disease

Members (14):
1. AP3D1, GNAI3, GPR143, HPS1, HPS3, HPS4, HPS5, LRMDA, LYST, MITF, OCA2, SLC24A5, SLC45A2, TYRP1

Category: Albinism, Ocular